A drug

## Properties
- Component: Phenol, (dl-Camphor | d-Camphor)

## Efficacy
- Analgesic, Disinfectant

The drug described above: Dental phenol with camphor (JP19)
KEGG drug D04840
Also called: Phenol and camphor; Camphenic (TN)

## Classification
- Therapeutic category of drugs in Japan > 2  Agents affecting individual organs > 27  Dental preparations > 273  Analgesics and sedatives > 2730  Analgesics and sedatives
- Risk category of Japanese OTC drugs > Second-class OTC drugs > Inorganic and organic chemicals > Dental phenol with camphor
- Drugs listed in the Japanese Pharmacopoeia > Chemicals

## Comment
- Therapeutic category: 2730
- Product: D04840<JP>

## Cross-references
- PubChem: 17398190
